# 3-(4'-methylthio)butylmalate:NAD+ oxidoreductase (decarboxylating)
KEGG reaction R08629

Equation
3-(4'-Methylthio)butylmalic acid + NAD+ <=> 2-Oxo-7-methylthioheptanoic acid + CO2 + NADH + H+

Compounds
  NAD+ (C00003, C21H28N7O14P2)
  NADH (C00004, C21H29N7O14P2)
  CO2 (C00011, CO2)
  H+ (C00080, H)
  3-(4'-Methylthio)butylmalic acid (C17219, C9H16O5S)
  2-Oxo-7-methylthioheptanoic acid (C17220, C8H14O3S)

Substrate-product pairs
  3-(4'-Methylthio)butylmalic acid / 2-Oxo-7-methylthioheptanoic acid (RC00114)

Pathways
  Glucosinolate biosynthesis (map00966)
  2-Oxocarboxylic acid metabolism (map01210)

Enzymes
  (EC 1.1.1.-)

Orthologs
  3-isopropylmalate/methylthioalkylmalate dehydrogenase (MAM-D, IMDH3, K21360): Arabidopsis IMD1

Comment
  two-step reaction (similar to R10052, R04426+R01652)
